# copper-transporting P-type ATPase V
KEGG ortholog K12956
Symbol: ctpV
EC: 7.2.2.8

Functional classification:
* KEGG Orthology (KO) > Not Included in Pathway or Brite > Unclassified: metabolism > Enzymes with EC numbers
* Enzymes > 7. Translocases > 7.2  Catalysing the translocation of inorganic cations > 7.2.2  Linked to the hydrolysis of a nucleoside triphosphate > 7.2.2.8  P-type Cu+ transporter

Genes in model organisms:
* Mycobacterium tuberculosis H37Rv: ctpV

Cross-references:
* COG: COG2217
* GO: 0043682
* TC: 3.A.3

References:
* Ward SK et al. CtpV: a putative copper exporter required for full virulence of Mycobacterium tuberculosis. Mol Microbiol 77:1096-110 (2010) doi:10.1111/j.1365-2958.2010.07273.x
